# Tartaric acid (JP19/NF)
KEGG drug D00103

Properties:
Formula: C4H6O6
Exact mass: 150.0164
Mol weight: 150.09

Efficacy:
Pharmaceutic aid (buffering agent, flavor)

Classification:
Therapeutic category of drugs in Japan > 7  Agents not mainly for therapeutic purpose > 71  Dispensing medicines > 714  Flavorings, deodorants, coloring agents > 7149  Others
Drugs listed in the Japanese Pharmacopoeia > Chemicals

Comment:
Same as: C00898
Therapeutic category: 7149
Product: D00103<JP>
Product (mixture): D03901<JP> D08810<JP>

Cross-references:
CAS: 87-69-4
PubChem: 7847171
PDB-CCD: TLA[PDBj]
LigandBox: D00103
J-GLOBAL: J31.839F
